Wilkie2013r - immune-induced cancer dormancy and immune evasion-resistance (BioModels BIOMD0000000752)

Organism: Homo sapiens
Publication: PMID 24511375
Annotated as: GO:0002418

The paper describes a model of immune-induced cancer dormancy and immune evasion with resistance. Created by COPASI 4.25 (Build 207)
This model is described in the article: Mathematical models of immune-induced cancer dormancy and the emergence of immune evasion Kathleen P. Wilkie and Philip Hahnfeldt Interface Focus 3: 20130010
Abstract: Cancer dormancy, a state in which cancer cells persist in a host without sig- nificant growth, is a natural forestallment of progression to manifest disease and is thus of great clinical interest. Experimental work in mice suggests that in immune-induced dormancy, the longer a cancer remains dormant in a host, the more resistant the cancer cells become to cytotoxic T-cell-mediated killing. In this work, mathematical models are used to analyse the possible causative mechanisms of cancer escape from immune-induced dormancy. Using a data-driven approach, both decaying efficacy in immune predation and immune recruitment are analysed with results suggesting that decline in recruitment is a stronger determinant of escape than increased resistance to predation. Using a mechanistic approach, the existence of an immune- resistant cancer cell subpopulation is considered, and the effects on cancer dormancy and potential immunoediting mechanisms of cancer escape are analysed and discussed. The immunoediting mechanism assumes that the immune system selectively prunes the cancer of immune-sensitive cells, which is shown to cause an initially heterogeneous population to become a more homogeneous, and more resistant, population. The fact that this selec- tion may result in the appearance of decreasing efficacy in T-cell cytotoxic effect with time in dormancy is also demonstrated. This work suggests that through actions that temporarily delay cancer growth through the targeted removal of immune-sensitive subpopulations, the immune response may actually progress the cancer to a more aggressive state.

Compartments: tumor microenvironment (size 1) NCIT:C94498

Species
- C: initial 9000; CL:0001064
- I: initial 100; NCIT:C28241
- R: initial 1000; CL:0001064. resistant subpopulation

Reactions
1. immune growth: (nothing) => I
   modifiers: C (raises the rate), R (raises the rate)
   rate = tumor_microenvironment * growth_immune(y, I, Ie, u, C, R)
2. cancer logistic growth: (nothing) => C
   modifier: R (lowers the rate)
   rate = tumor_microenvironment * logistic_growth(K, a, R, C)
   GO:0008283
3. cancer killing: C => (nothing)
   modifier: I (raises the rate)
   rate = tumor_microenvironment * killing(a0, C, I)
   GO:0002419
4. resistant logistic growth: (nothing) => R
   modifier: C (lowers the rate)
   rate = tumor_microenvironment * logistic_growth(K, b, C, R)
   GO:0008283
5. resistant killing: R => (nothing)
   modifier: I (raises the rate)
   rate = tumor_microenvironment * killing(b0, R, I)
   GO:0002419

Rules and equations
- b0 = a0 * f

Functions
- growth_immune(y, I, Ie, u, C, R) = y * I * (1 - I / (Ie + u * (C + 0.001 * R) * I))
- killing(a0, C, I) = a0 * C * I
- logistic_growth(K, k, mod, pro) = k * pro * (1 - (pro + mod) / K)

Parameters
a = 0.2 1; K = 1e+10 1; a0 = 0.0001 1; y = 0.2 1; Ie = 100 1; u = 0.001 1; b = 0.2 1; f = 1 1